Relations of Homo sapiens MIR5588 in Comparative Toxicogenomics Database, through Pathway Commons

MIR5588 is affected by paracetamol [PMID 28545106].